Organism: Mus musculus

Ligands in cell-cell communication lists:
- Ccl1 (C-C motif chemokine 1): listed by Baccin 2020, Cain 2020, CellChatDB v2, CellTalkDB, LIANA mouse consensus, NicheNet v1, OmniPath ligrecextra, Skelly 2018, Yuzwa 2016; CCL signalling; secreted signaling; KEGG: mmu04060; stimulation; Chemokine; secreted ligand; curators' verdict: not expressed; PMID 9469461, 10699158, 24218476, 16221874, 11154210, 10419462, 9207005, 11470772, 12967681, 10910894, 9211859, 12645948
- Ccl4 (C-C motif chemokine 4): listed by Baccin 2020, Cain 2020, CellTalkDB, LIANA mouse consensus, NicheNet v1, OmniPath ligrecextra, Skelly 2018, Yuzwa 2016; stimulation; Chemokine; secreted ligand; curators' verdict: not expressed; PMID 9521068, 10699158
- Ccl17 (C-C motif chemokine 17): listed by Baccin 2020, CellTalkDB, ConnectomeDB2025, LIANA mouse consensus, NicheNet v1, Skelly 2018, Yuzwa 2016; inferred from the human pair; Chemokine; secreted ligand; curators' verdict: not expressed; PMID 12050190, 10699158, 12832759, 9521068
- Ccl8 (C-C motif chemokine 8): listed by CellTalkDB, ConnectomeDB2025, NicheNet v1; PMID 21217759
- Agt (Angiotensinogen): listed by NicheNet v1; predicted
- Anxa1 (Annexin A1): listed by NicheNet v1; predicted
- Apln (Apelin): listed by NicheNet v1; predicted
- App (Amyloid-beta precursor protein): listed by NicheNet v1; predicted
- C3 (Complement C3): listed by NicheNet v1; predicted
- CCL16: listed by Yuzwa 2016
- Ccl11 (Eotaxin): listed by OmniPath ligrecextra; stimulation; PMID 21217759
- Ccl19 (C-C motif chemokine 19): listed by NicheNet v1; predicted
- Ccl20 (C-C motif chemokine 20): listed by NicheNet v1; predicted
- Ccl21a (C-C motif chemokine 21a): listed by NicheNet v1; predicted
- Ccl25 (C-C motif chemokine 25): listed by NicheNet v1; predicted
- Ccl28 (C-C motif chemokine 28): listed by NicheNet v1; predicted
- Ccl5 (C-C motif chemokine 5): listed by NicheNet v1; predicted
- Ccl7 (C-C motif chemokine 7): listed by OmniPath ligrecextra; stimulation; PMID 21217759
- Cort (Cortistatin): listed by NicheNet v1; predicted
- Cxcl1 (Growth-regulated alpha protein): listed by NicheNet v1; predicted
- Cxcl10 (C-X-C motif chemokine 10): listed by NicheNet v1; predicted
- Cxcl11 (C-X-C motif chemokine 11): listed by NicheNet v1; predicted
- Cxcl12 (Stromal cell-derived factor 1): listed by NicheNet v1; predicted
- Cxcl13 (C-X-C motif chemokine 13): listed by NicheNet v1; predicted
- Cxcl16 (C-X-C motif chemokine 16): listed by NicheNet v1; predicted
- Cxcl2 (C-X-C motif chemokine 2): listed by NicheNet v1; predicted
- Cxcl5 (C-X-C motif chemokine 5): listed by NicheNet v1; predicted
- Cxcl9 (C-X-C motif chemokine 9): listed by NicheNet v1; predicted
- F6R5P4: listed by OmniPath ligrecextra; stimulation; PMID 12832759, 9521068, 10910894, 10699158
- Gal (Galanin peptides): listed by NicheNet v1; predicted
- Gm13306: listed by NicheNet v1; predicted
- Hc: listed by NicheNet v1; predicted
- Hebp1 (Heme-binding protein 1): listed by NicheNet v1; predicted
- Insl5 (Insulin-like peptide INSL5): listed by NicheNet v1; predicted
- Kng1 (Kininogen-1): listed by NicheNet v1; predicted
- Nms (Neuromedin-S): listed by NicheNet v1; predicted
- Nmu (Neuromedin-U): listed by NicheNet v1; predicted
- Npb (Neuropeptide B): listed by NicheNet v1; predicted
- Npw: listed by NicheNet v1; predicted
- Npy (Pro-neuropeptide Y): listed by NicheNet v1; predicted
- Pdyn (Proenkephalin-B): listed by NicheNet v1; predicted
- Penk (Proenkephalin-A): listed by NicheNet v1; predicted
- Pf4 (Platelet factor 4): listed by NicheNet v1; predicted
- Pmch (Pro-MCH): listed by NicheNet v1; predicted
- Pnoc (Prepronociceptin): listed by NicheNet v1; predicted
- Pomc (Pro-opiomelanocortin): listed by NicheNet v1; predicted
- Ppbp: listed by NicheNet v1; predicted
- Ppy (Pancreatic polypeptide prohormone): listed by NicheNet v1; predicted
- Pyy (Peptide YY): listed by NicheNet v1; predicted
- Rln3 (Relaxin-3): listed by NicheNet v1; predicted
- Saa1 (Serum amyloid A-1 protein): listed by NicheNet v1; predicted
- Spp1 (Osteopontin): listed by LIANA mouse consensus
- Sst (Somatostatin): listed by NicheNet v1; predicted

Receptor: Ccr8
Protein name: C-C chemokine receptor type 8